L-methionine biosynthesis via salvage pathway in Pseudomonas entomophila (strain DSM 28517 / CCUG 61470 / CECT 7985 / L48)

Class: Amino-acid biosynthesis

Sub-pathway: L-methionine from S-methyl-5-thio-alpha-D-ribose 1-phosphate
Step 1 of 6: Methylthioribose-1-phosphate isomerase, gene mtnA (PSEEN1486), UniProt Q1IDA4, EC 5.3.1.23
  5-(methylsulfanyl)-alpha-D-ribose 1-phosphate = 5-(methylsulfanyl)-D-ribulose 1-phosphate [RHEA:19989]
  Function: Catalyzes the interconversion of methylthioribose-1-phosphate (MTR-1-P) into methylthioribulose-1-phosphate (MTRu-1-P).
  Evidence for the pathway: by sequence model
